# yebE->yebG operon

Organism: Bacillus subtilis 168
Source: SubtiWiki

Genes in order:
1. yebE (BSU_06400): unknown
2. yebG (BSU_06410): unknown

Sigma factor: sigB
